Curated chemical-gene interactions, Comparative Toxicogenomics Database (part 7 of 7)
Organism: Mus musculus

- [the compound co-treated with Cholesterol, Dietary co-treated with Dietary Sucrose co-treated with Fructose co-treated with Glucose co-treated with Glyphosate] results in increased expression of TLR9 mRNA (PMID 37567420)
- [the compound co-treated with Cholesterol, Dietary co-treated with Dietary Sucrose co-treated with Fructose co-treated with Glucose] results in increased expression of TMEM145 mRNA (PMID 37567420)
- [the compound co-treated with Cholesterol, Dietary co-treated with Dietary Sucrose co-treated with Fructose co-treated with Glucose co-treated with 2,4-Dichlorophenoxyacetic Acid] results in increased expression of TMEM232 mRNA (PMID 37567420)
- [the compound co-treated with Cholesterol, Dietary co-treated with Dietary Sucrose co-treated with Fructose co-treated with Glucose co-treated with Herbicides] results in increased expression of TMEM45A2 mRNA (PMID 37567420)
- [the compound co-treated with Cholesterol, Dietary co-treated with Dietary Sucrose co-treated with Fructose co-treated with Glucose co-treated with 2,4-Dichlorophenoxyacetic Acid] results in decreased expression of TMEM52 mRNA (PMID 37567420)
- [the compound co-treated with Cholesterol, Dietary co-treated with Dietary Sucrose co-treated with Fructose co-treated with Glucose] results in increased expression of TMEM52 mRNA (PMID 37567420)
- [Ethanol co-treated with High Fructose Corn Syrup co-treated with the compound] results in increased expression of TNF protein (PMID 37054933)
- [the compound co-treated with Ethanol co-treated with High Fructose Corn Syrup] results in increased expression of TNF protein (PMID 37023972)
- m-trifluoromethyl-diphenyl diselenide inhibits the reaction [[Ethanol co-treated with High Fructose Corn Syrup co-treated with the compound] results in increased expression of TNF protein] (PMID 37054933)
- m-trifluoromethyl-diphenyl diselenide inhibits the reaction [[the compound co-treated with Ethanol co-treated with High Fructose Corn Syrup] results in increased expression of TNF protein] (PMID 37023972)
- [the compound co-treated with Cholesterol, Dietary co-treated with Dietary Sucrose co-treated with Fructose co-treated with Glucose co-treated with Herbicides] results in increased expression of TNFAIP8L3 mRNA (PMID 37567420)
- [the compound co-treated with Cholesterol, Dietary co-treated with Dietary Sucrose co-treated with Fructose co-treated with Glucose] results in increased expression of TNFRSF9 mRNA (PMID 37567420)
- [the compound co-treated with Cholesterol, Dietary co-treated with Dietary Sucrose co-treated with Fructose co-treated with Glucose co-treated with 2,4-Dichlorophenoxyacetic Acid] results in increased expression of TNFSF14 mRNA (PMID 37567420)
- [the compound co-treated with Cholesterol, Dietary co-treated with Dietary Sucrose co-treated with Fructose co-treated with Glucose] results in increased expression of TNFSF8 mRNA (PMID 37567420)
- [the compound co-treated with Cholesterol, Dietary co-treated with Dietary Sucrose co-treated with Fructose co-treated with Glucose co-treated with Herbicides] results in decreased expression of TOMM20L mRNA (PMID 37567420)
- [the compound co-treated with Cholesterol, Dietary co-treated with Dietary Sucrose co-treated with Fructose co-treated with Glucose co-treated with Glyphosate] results in increased expression of TOP2A mRNA (PMID 37567420)
- [the compound co-treated with Cholesterol, Dietary co-treated with Dietary Sucrose co-treated with Fructose co-treated with Glucose] results in increased expression of TPH2 mRNA (PMID 37567420)
- [the compound co-treated with Cholesterol, Dietary co-treated with Dietary Sucrose co-treated with Fructose co-treated with Glucose co-treated with 2,4-Dichlorophenoxyacetic Acid] results in increased expression of TPSB2 mRNA (PMID 37567420)
- [the compound co-treated with Cholesterol, Dietary co-treated with Dietary Sucrose co-treated with Fructose co-treated with Glucose] results in decreased expression of TRBC1 mRNA (PMID 37567420)
- [the compound co-treated with Cholesterol, Dietary co-treated with Dietary Sucrose co-treated with Fructose co-treated with Glucose co-treated with 2,4-Dichlorophenoxyacetic Acid] results in increased expression of TRBV13-2 mRNA (PMID 37567420)
- [the compound co-treated with Cholesterol, Dietary co-treated with Dietary Sucrose co-treated with Fructose co-treated with Glucose co-treated with Herbicides] results in increased expression of TRBV17 mRNA (PMID 37567420)
- [the compound co-treated with Cholesterol, Dietary co-treated with Dietary Sucrose co-treated with Fructose co-treated with Glucose] results in increased expression of TRCG1 mRNA (PMID 37567420)
- [the compound co-treated with Cholesterol, Dietary co-treated with Dietary Sucrose co-treated with Fructose co-treated with Glucose] results in increased expression of TREM2 mRNA (PMID 37567420)
- [the compound co-treated with Cholesterol, Dietary co-treated with Dietary Sucrose co-treated with Fructose co-treated with Glucose] results in decreased expression of TRIM66 mRNA (PMID 37567420)
- [the compound co-treated with Cholesterol, Dietary co-treated with Dietary Sucrose co-treated with Fructose co-treated with Glucose] results in increased expression of TRIM69 mRNA (PMID 37567420)
- [the compound co-treated with Cholesterol, Dietary co-treated with Dietary Sucrose co-treated with Fructose co-treated with Glucose co-treated with Glyphosate] results in decreased expression of TRP63 mRNA (PMID 37567420)
- [the compound co-treated with Cholesterol, Dietary co-treated with Dietary Sucrose co-treated with Fructose co-treated with Glucose co-treated with 2,4-Dichlorophenoxyacetic Acid] results in increased expression of TRP73 mRNA (PMID 37567420)
- [the compound co-treated with Cholesterol, Dietary co-treated with Dietary Sucrose co-treated with Fructose co-treated with Glucose co-treated with Glyphosate] results in increased expression of TRPM2 mRNA (PMID 37567420)
- [the compound co-treated with Cholesterol, Dietary co-treated with Dietary Sucrose co-treated with Fructose co-treated with Glucose co-treated with Herbicides] results in increased expression of TSBP1 mRNA (PMID 37567420)
- [the compound co-treated with Cholesterol, Dietary co-treated with Dietary Sucrose co-treated with Fructose co-treated with Glucose co-treated with Glyphosate] results in decreased expression of TSHB mRNA (PMID 37567420)
- [the compound co-treated with Cholesterol, Dietary co-treated with Dietary Sucrose co-treated with Fructose co-treated with Glucose] results in increased expression of TSHR mRNA (PMID 37567420)
- [the compound co-treated with Cholesterol, Dietary co-treated with Dietary Sucrose co-treated with Fructose co-treated with Glucose co-treated with 2,4-Dichlorophenoxyacetic Acid] results in decreased expression of TSKU mRNA (PMID 37567420)
- [the compound co-treated with Cholesterol, Dietary co-treated with Dietary Sucrose co-treated with Fructose co-treated with Glucose co-treated with Herbicides] results in decreased expression of TTC6 mRNA (PMID 37567420)
- [the compound co-treated with Cholesterol, Dietary co-treated with Dietary Sucrose co-treated with Fructose co-treated with Glucose] results in increased expression of TTK mRNA (PMID 37567420)
- [the compound co-treated with Cholesterol, Dietary co-treated with Dietary Sucrose co-treated with Fructose co-treated with Glucose] results in decreased expression of TVP23A mRNA (PMID 37567420)
- [the compound co-treated with Cholesterol, Dietary co-treated with Dietary Sucrose co-treated with Fructose co-treated with Glucose] results in increased expression of UBD mRNA (PMID 37567420)
- [the compound co-treated with Cholesterol, Dietary co-treated with Dietary Sucrose co-treated with Fructose co-treated with Glucose co-treated with Glyphosate] results in increased expression of UBE2C mRNA (PMID 37567420)
- [the compound co-treated with Cholesterol, Dietary co-treated with Dietary Sucrose co-treated with Fructose co-treated with Glucose co-treated with Glyphosate] results in increased expression of UBE2L6 mRNA (PMID 37567420)
- [the compound co-treated with Cholesterol, Dietary co-treated with Dietary Sucrose co-treated with Fructose co-treated with Glucose co-treated with 2,4-Dichlorophenoxyacetic Acid] results in increased expression of UGT1A1 mRNA (PMID 37567420)
- [the compound co-treated with Cholesterol, Dietary co-treated with Dietary Sucrose co-treated with Fructose co-treated with Glucose] results in increased expression of UGT1A1 mRNA (PMID 37567420)
- [the compound co-treated with Cholesterol, Dietary co-treated with Dietary Sucrose co-treated with Fructose co-treated with Glucose co-treated with Herbicides] results in decreased expression of UGT1A10 mRNA (PMID 37567420)
- [the compound co-treated with Cholesterol, Dietary co-treated with Dietary Sucrose co-treated with Fructose co-treated with Glucose] results in increased expression of UGT1A10 mRNA (PMID 37567420)
- [the compound co-treated with Cholesterol, Dietary co-treated with Dietary Sucrose co-treated with Fructose co-treated with Glucose co-treated with 2,4-Dichlorophenoxyacetic Acid] results in increased expression of UGT1A2 mRNA (PMID 37567420)
- [the compound co-treated with Cholesterol, Dietary co-treated with Dietary Sucrose co-treated with Fructose co-treated with Glucose] results in increased expression of UGT1A2 mRNA (PMID 37567420)
- [the compound co-treated with Cholesterol, Dietary co-treated with Dietary Sucrose co-treated with Fructose co-treated with Glucose] results in increased expression of UGT1A8 mRNA (PMID 37567420)
- [the compound co-treated with Cholesterol, Dietary co-treated with Dietary Sucrose co-treated with Fructose co-treated with Glucose] results in increased expression of UGT1A9 mRNA (PMID 37567420)
- [the compound co-treated with Cholesterol, Dietary co-treated with Dietary Sucrose co-treated with Fructose co-treated with Glucose] results in increased expression of UGT2B37 mRNA (PMID 37567420)
- [the compound co-treated with Cholesterol, Dietary co-treated with Dietary Sucrose co-treated with Fructose co-treated with Glucose] results in increased expression of UGT2B5 mRNA (PMID 37567420)
- [the compound co-treated with Cholesterol, Dietary co-treated with Dietary Sucrose co-treated with Fructose co-treated with Glucose co-treated with Glyphosate] results in increased expression of UHRF1 mRNA (PMID 37567420)
- [the compound co-treated with Cholesterol, Dietary co-treated with Dietary Sucrose co-treated with Fructose co-treated with Glucose] results in increased expression of UNC13C mRNA (PMID 37567420)
- [the compound co-treated with Cholesterol, Dietary co-treated with Dietary Sucrose co-treated with Fructose co-treated with Glucose co-treated with Herbicides] results in increased expression of UNC79 mRNA (PMID 37567420)
- [the compound co-treated with Cholesterol, Dietary co-treated with Dietary Sucrose co-treated with Fructose co-treated with Glucose co-treated with Herbicides] results in decreased expression of UNC80 mRNA (PMID 37567420)
- [the compound co-treated with Cholesterol, Dietary co-treated with Dietary Sucrose co-treated with Fructose co-treated with Glucose co-treated with 2,4-Dichlorophenoxyacetic Acid] results in decreased expression of UPP2 mRNA (PMID 37567420)
- [the compound co-treated with Cholesterol, Dietary co-treated with Dietary Sucrose co-treated with Fructose co-treated with Glucose co-treated with 2,4-Dichlorophenoxyacetic Acid] results in increased expression of VASH2 mRNA (PMID 37567420)
- [the compound co-treated with Cholesterol, Dietary co-treated with Dietary Sucrose co-treated with Fructose co-treated with Glucose co-treated with Herbicides] results in decreased expression of VCAM1 mRNA (PMID 37567420)
- [the compound co-treated with Cholesterol, Dietary co-treated with Dietary Sucrose co-treated with Fructose co-treated with Glucose] results in increased expression of VCAM1 mRNA (PMID 37567420)
- [the compound co-treated with Cholesterol, Dietary co-treated with Dietary Sucrose co-treated with Fructose co-treated with Glucose co-treated with 2,4-Dichlorophenoxyacetic Acid] results in increased expression of VMN2R3 mRNA (PMID 37567420)
- [the compound co-treated with Cholesterol, Dietary co-treated with Dietary Sucrose co-treated with Fructose co-treated with Glucose co-treated with Glyphosate] results in increased expression of VMN2R96 mRNA (PMID 37567420)
- [the compound co-treated with Cholesterol, Dietary co-treated with Dietary Sucrose co-treated with Fructose co-treated with Glucose co-treated with Glyphosate] results in increased expression of VMN2R97 mRNA (PMID 37567420)
- [the compound co-treated with Cholesterol, Dietary co-treated with Dietary Sucrose co-treated with Fructose co-treated with Glucose co-treated with Glyphosate] results in decreased expression of VPREB3 mRNA (PMID 37567420)
- [the compound co-treated with Cholesterol, Dietary co-treated with Dietary Sucrose co-treated with Fructose co-treated with Glucose co-treated with 2,4-Dichlorophenoxyacetic Acid] results in decreased expression of VWA1 mRNA (PMID 37567420)
- [the compound co-treated with Cholesterol, Dietary co-treated with Dietary Sucrose co-treated with Fructose co-treated with Glucose] results in decreased expression of WDR17 mRNA (PMID 37567420)
- [the compound co-treated with Cholesterol, Dietary co-treated with Dietary Sucrose co-treated with Fructose co-treated with Glucose co-treated with Glyphosate] results in increased expression of WDR95 mRNA (PMID 37567420)
- [the compound co-treated with Cholesterol, Dietary co-treated with Dietary Sucrose co-treated with Fructose co-treated with Glucose co-treated with 2,4-Dichlorophenoxyacetic Acid] results in decreased expression of WFDC16 mRNA (PMID 37567420)
- [the compound co-treated with Cholesterol, Dietary co-treated with Dietary Sucrose co-treated with Fructose co-treated with Glucose co-treated with Glyphosate] results in decreased expression of WFIKKN2 mRNA (PMID 37567420)
- [the compound co-treated with Cholesterol, Dietary co-treated with Dietary Sucrose co-treated with Fructose co-treated with Glucose] results in decreased expression of WNK2 mRNA (PMID 37567420)
- [the compound co-treated with Cholesterol, Dietary co-treated with Dietary Sucrose co-treated with Fructose co-treated with Glucose] results in decreased expression of WNT7A mRNA (PMID 37567420)
- [the compound co-treated with Cholesterol, Dietary co-treated with Dietary Sucrose co-treated with Fructose co-treated with Glucose co-treated with Glyphosate] results in increased expression of XAF1 mRNA (PMID 37567420)
- [the compound co-treated with Cholesterol, Dietary co-treated with Dietary Sucrose co-treated with Fructose co-treated with Glucose co-treated with Glyphosate] results in increased expression of XCR1 mRNA (PMID 37567420)
- [the compound co-treated with Cholesterol, Dietary co-treated with Dietary Sucrose co-treated with Fructose co-treated with Glucose] results in decreased expression of XKR5 mRNA (PMID 37567420)
- [the compound co-treated with Cholesterol, Dietary co-treated with Dietary Sucrose co-treated with Fructose co-treated with Glucose co-treated with 2,4-Dichlorophenoxyacetic Acid] results in decreased expression of XLR3A mRNA (PMID 37567420)
- [the compound co-treated with Cholesterol, Dietary co-treated with Dietary Sucrose co-treated with Fructose co-treated with Glucose co-treated with Glyphosate] results in increased expression of XLR4B mRNA (PMID 37567420)
- [the compound co-treated with Cholesterol, Dietary co-treated with Dietary Sucrose co-treated with Fructose co-treated with Glucose] results in decreased expression of XLR4B mRNA (PMID 37567420)
- [the compound co-treated with Cholesterol, Dietary co-treated with Dietary Sucrose co-treated with Fructose co-treated with Glucose] results in decreased expression of XLR4C mRNA (PMID 37567420)
- [the compound co-treated with Cholesterol, Dietary co-treated with Dietary Sucrose co-treated with Fructose co-treated with Glucose] results in decreased expression of ZAP70 mRNA (PMID 37567420)
- [the compound co-treated with Cholesterol, Dietary co-treated with Dietary Sucrose co-treated with Fructose co-treated with Glucose] results in increased expression of ZBTB16 mRNA (PMID 37567420)
- [the compound co-treated with Cholesterol, Dietary co-treated with Dietary Sucrose co-treated with Fructose co-treated with Glucose co-treated with Herbicides] results in decreased expression of ZDHHC19 mRNA (PMID 37567420)
- [the compound co-treated with Cholesterol, Dietary co-treated with Dietary Sucrose co-treated with Fructose co-treated with Glucose co-treated with 2,4-Dichlorophenoxyacetic Acid] results in decreased expression of ZFAND4 mRNA (PMID 37567420)
- [the compound co-treated with Cholesterol, Dietary co-treated with Dietary Sucrose co-treated with Fructose co-treated with Glucose] results in increased expression of ZFP300 mRNA (PMID 37567420)
- [the compound co-treated with Cholesterol, Dietary co-treated with Dietary Sucrose co-treated with Fructose co-treated with Glucose co-treated with Herbicides] results in decreased expression of ZFP647 mRNA (PMID 37567420)
- [the compound co-treated with Cholesterol, Dietary co-treated with Dietary Sucrose co-treated with Fructose co-treated with Glucose co-treated with Glyphosate] results in increased expression of ZFP683 mRNA (PMID 37567420)
- [the compound co-treated with Cholesterol, Dietary co-treated with Dietary Sucrose co-treated with Fructose co-treated with Glucose] results in decreased expression of ZFP683 mRNA (PMID 37567420)
- [the compound co-treated with Cholesterol, Dietary co-treated with Dietary Sucrose co-treated with Fructose co-treated with Glucose] results in decreased expression of ZFP811 mRNA (PMID 37567420)
- [the compound co-treated with Cholesterol, Dietary co-treated with Dietary Sucrose co-treated with Fructose co-treated with Glucose] results in increased expression of ZFP972 mRNA (PMID 37567420)
- [the compound co-treated with Cholesterol, Dietary co-treated with Dietary Sucrose co-treated with Fructose co-treated with Glucose co-treated with Glyphosate] results in decreased expression of ZKSCAN2 mRNA (PMID 37567420)

Effects on cell and tissue processes:
- [2,4-Dichlorophenoxyacetic Acid co-treated with Glyphosate] promotes the reaction [[the compound co-treated with Cholesterol co-treated with Glucose co-treated with Sucrose co-treated with Fructose] results in decreased cell population proliferation], in Spermatogonia (PMID 37615203)
- [2,4-Dichlorophenoxyacetic Acid co-treated with Glyphosate] promotes the reaction [[the compound co-treated with Cholesterol co-treated with Glucose co-treated with Sucrose co-treated with Fructose] results in decreased cell population proliferation], in Epididymis, Epithelial Cells (PMID 37615203)
- [2,4-Dichlorophenoxyacetic Acid co-treated with Glyphosate] promotes the reaction [[[the compound co-treated with Cholesterol co-treated with Glucose co-treated with Sucrose co-treated with Fructose] results in decreased cell population proliferation] which results in decreased expression of PCNA protein], in Spermatogonia (PMID 37615203)
- [2,4-Dichlorophenoxyacetic Acid co-treated with Glyphosate] promotes the reaction [[[the compound co-treated with Cholesterol co-treated with Glucose co-treated with Sucrose co-treated with Fructose] results in decreased cell population proliferation] which results in decreased expression of PCNA protein], in Epididymis, Epithelial Cells (PMID 37615203)
- [2,4-Dichlorophenoxyacetic Acid co-treated with the compound co-treated with Cholesterol co-treated with Glucose co-treated with Sucrose co-treated with Fructose] results in decreased cell population proliferation, in Spermatogonia (PMID 37615203)
- [[2,4-Dichlorophenoxyacetic Acid co-treated with the compound co-treated with Cholesterol co-treated with Glucose co-treated with Sucrose co-treated with Fructose] results in decreased cell population proliferation] which results in decreased expression of PCNA protein, in Spermatogonia (PMID 37615203)
- 2,4-Dichlorophenoxyacetic Acid promotes the reaction [[the compound co-treated with Cholesterol co-treated with Glucose co-treated with Sucrose co-treated with Fructose] results in decreased cell population proliferation], in Epididymis, Epithelial Cells (PMID 37615203)
- 2,4-Dichlorophenoxyacetic Acid promotes the reaction [[[the compound co-treated with Cholesterol co-treated with Glucose co-treated with Sucrose co-treated with Fructose] results in decreased cell population proliferation] which results in decreased expression of PCNA protein], in Epididymis, Epithelial Cells (PMID 37615203)
- [Glyphosate co-treated with 2,4-Dichlorophenoxyacetic Acid co-treated with the compound co-treated with Cholesterol, Dietary co-treated with Dietary Sucrose co-treated with Fructose co-treated with Glucose] results in decreased cell population proliferation, in Kidney Tubules, Epithelial Cells (PMID 37567420)
- [Glyphosate co-treated with the compound co-treated with Cholesterol co-treated with Glucose co-treated with Sucrose co-treated with Fructose] results in decreased cell population proliferation, in Spermatogonia (PMID 37615203)
- [[Glyphosate co-treated with the compound co-treated with Cholesterol co-treated with Glucose co-treated with Sucrose co-treated with Fructose] results in decreased cell population proliferation] which results in decreased expression of PCNA protein, in Spermatogonia (PMID 37615203)
- [Herbicides co-treated with the compound co-treated with Cholesterol, Dietary co-treated with Dietary Sucrose co-treated with Fructose co-treated with Glucose] results in decreased cell population proliferation, in Kidney Tubules, Epithelial Cells (PMID 37567420)
- [the compound co-treated with Cholesterol co-treated with Glucose co-treated with Sucrose co-treated with Fructose] results in decreased cell population proliferation, in Spermatogonia (PMID 37615203)
- [the compound co-treated with Cholesterol co-treated with Glucose co-treated with Sucrose co-treated with Fructose] results in decreased cell population proliferation, in Epididymis, Epithelial Cells (PMID 37615203)
- [[the compound co-treated with Cholesterol co-treated with Glucose co-treated with Sucrose co-treated with Fructose] results in decreased cell population proliferation] which results in decreased expression of PCNA protein, in Spermatogonia (PMID 37615203)
- [[the compound co-treated with Cholesterol co-treated with Glucose co-treated with Sucrose co-treated with Fructose] results in decreased cell population proliferation] which results in decreased expression of PCNA protein, in Epididymis, Epithelial Cells (PMID 37615203)
- [the compound co-treated with Ethanol co-treated with High Fructose Corn Syrup] results in decreased cell redox homeostasis, in Liver (PMID 37023972)
- m-trifluoromethyl-diphenyl diselenide inhibits the reaction [[the compound co-treated with Ethanol co-treated with High Fructose Corn Syrup] results in decreased cell redox homeostasis], in Liver (PMID 37023972)
- [the compound co-treated with Ethanol co-treated with High Fructose Corn Syrup] results in decreased cholesterol homeostasis, in Liver (PMID 37023972)
- the compound results in decreased cholesterol homeostasis, in Blood, Plasma (PMID 39800278)
- m-trifluoromethyl-diphenyl diselenide inhibits the reaction [[the compound co-treated with Ethanol co-treated with High Fructose Corn Syrup] results in decreased cholesterol homeostasis], in Liver (PMID 37023972)
- [the compound co-treated with Cholesterol, Dietary co-treated with Dietary Sucrose co-treated with Fructose co-treated with Glucose] affects creatinine metabolic process, in Serum (PMID 37567420)
- [[the compound co-treated with Cholesterol, Dietary co-treated with Dietary Sucrose co-treated with Fructose co-treated with Glucose] affects creatinine metabolic process] which results in increased abundance of Creatinine, in Serum (PMID 37567420)
- [2,4-Dichlorophenoxyacetic Acid co-treated with Glyphosate] promotes the reaction [[[the compound co-treated with Cholesterol co-treated with Glucose co-treated with Sucrose co-treated with Fructose] affects spermatogenesis] which results in decreased Leydig cell proliferation], in Leydig Cells (PMID 37615203)
- 2,4-Dichlorophenoxyacetic Acid promotes the reaction [[[the compound co-treated with Cholesterol co-treated with Glucose co-treated with Sucrose co-treated with Fructose] affects spermatogenesis] which results in decreased Leydig cell proliferation], in Leydig Cells (PMID 37615203)
- [[the compound co-treated with Cholesterol co-treated with Glucose co-treated with Sucrose co-treated with Fructose] affects spermatogenesis] which results in decreased Leydig cell proliferation, in Leydig Cells (PMID 37615203)
- [the compound co-treated with Cholesterol, Dietary co-treated with Dietary Sucrose co-treated with Fructose co-treated with Glucose] results in increased lipid droplet formation, in Kidney Tubules (PMID 37567420)
- [Glyphosate co-treated with 2,4-Dichlorophenoxyacetic Acid co-treated with the compound co-treated with Cholesterol, Dietary co-treated with Dietary Sucrose co-treated with Fructose co-treated with Glucose] results in increased macrophage migration, in Kidney (PMID 37567420)
- [Herbicides co-treated with the compound co-treated with Cholesterol, Dietary co-treated with Dietary Sucrose co-treated with Fructose co-treated with Glucose] results in increased macrophage migration, in Kidney (PMID 37567420)
- the compound results in increased positive regulation of triglyceride biosynthetic process, in Blood, Plasma (PMID 39800278)
- [the compound co-treated with Cholesterol co-treated with Glucose co-treated with Sucrose co-treated with Fructose] affects spermatogenesis, in Testis (PMID 37615203)
- [2,4-Dichlorophenoxyacetic Acid co-treated with Glyphosate co-treated with the compound co-treated with Cholesterol co-treated with Glucose co-treated with Sucrose co-treated with Fructose] affects testosterone biosynthetic process, in Serum (PMID 37615203)
- [[2,4-Dichlorophenoxyacetic Acid co-treated with Glyphosate co-treated with the compound co-treated with Cholesterol co-treated with Glucose co-treated with Sucrose co-treated with Fructose] affects testosterone biosynthetic process] which results in decreased abundance of Testosterone, in Serum (PMID 37615203)
- [2,4-Dichlorophenoxyacetic Acid co-treated with the compound co-treated with Cholesterol co-treated with Glucose co-treated with Sucrose co-treated with Fructose] affects testosterone biosynthetic process, in Serum (PMID 37615203)
- [[2,4-Dichlorophenoxyacetic Acid co-treated with the compound co-treated with Cholesterol co-treated with Glucose co-treated with Sucrose co-treated with Fructose] affects testosterone biosynthetic process] which results in decreased abundance of Testosterone, in Serum (PMID 37615203)
- [the compound co-treated with Ethanol co-treated with High Fructose Corn Syrup] results in decreased triglyceride homeostasis, in Liver (PMID 37023972)
- m-trifluoromethyl-diphenyl diselenide inhibits the reaction [[the compound co-treated with Ethanol co-treated with High Fructose Corn Syrup] results in decreased triglyceride homeostasis], in Liver (PMID 37023972)

Compound: lard (MeSH C029310)
